Classical degradative autophagy (macroautophagy)
Molecular Mechanisms and Biological Functions of Autophagy for Genetics of Hearing Impairment. Ken Hayashi, et al. Genes (Basel). 2020 Nov;11(11):1331. PMC7697636, F1

Classical degradative autophagy (macroautophagy). The autophagy-related gene (ATG) conjugation systems (LC3-PE and ATG12–ATG5) are important for degrading the inner autophagosomal membrane. Phagophore elongation involves two ubiquitin-like conjugation systems (LC3-PE and ATG12–ATG5 conjugation). ATG7 and ATG10 operate sequentially to catalyze the formation of ATG12–ATG5:ATG16L1 complexes. ATG4, ATG7, and ATG3 cooperate to cleave the precursors of LC3-like proteins into their mature forms, followed by conjugation to phosphatidylethanolamine (PE) and recruitment to autophagosomes forming with the support of WD-repeat protein interacting with phosphoinositide (WIPI) proteins. LC3 and LC3 homologs enable autophagosomes with the ability to bind autophagic substrates including p62 for ubiquitinated cargo []. The mammalian target of rapamycin (mTOR)C1 amino-acid-sensing pathway. V-ATPase triggers the guanine nucleotide exchange factor activity of Rag small GTP-binding protein in an amino-acid-dependent manner, which is followed by the recruitment of mTOR to lysosomal membranes. Upon its localization to the lysosome, mTORC1 kinase is activated by the small GTP-binding protein Rheb, which receives input from growth factor signaling. The lysosome is responsible for recycling amino acids and cellular components via degradation of proteins and other macromolecules, although acidification of the lysosomal lumen is dispensable for mTORC1 signaling.

Automatic matches of the figure's words to Homo sapiens gene names (unchecked): ATG7, RHEB, ATG3, ATG10, ATG16L1, ATG12, ATG5
